Curated chemical-gene interactions, Comparative Toxicogenomics Database
Organism: Oryctolagus cuniculus

Interactions in context:
- the compound inhibits the reaction [PRL protein results in increased expression of CSN1S1 mRNA] (PMID 7648427)

Compound: N(6),N(6)-dimethyladenine (MeSH C001020)
